MNXR117941: tyrosine N-monooxygenase

Reaction: CO2 + (E)-4-hydroxyphenylacetaldehyde oxime + 2 an oxidized flavin + 3 H2O = 2 a reduced flavin + 2 O2 + L-tyrosine
Not balanced or not checked.
Compounds:
- CO2 (MNXM13; chebi:16526), CO2, charge 0, SMILES O=C=O
- (E)-4-hydroxyphenylacetaldehyde oxime (MNXM725973; chebi:15666), C8H9NO2, charge 0, SMILES O/N=C/CC1=CC=C(O)C=C1
- an oxidized flavin (MNXM729100; chebi:60531), C12H8N4O2*, charge -1, SMILES [*]N1C2=CC(C)=C(C)C=C2N=C2C(=O)[N-]C(=O)N=C21
- H2O (WATER; mnx:WATER), H2O, charge 0, SMILES [H]O[H]
- a reduced flavin (MNXM728238; chebi:62787), C12H11N4O2*, charge 0, SMILES [*]N1C2=CC(C)=C(C)C=C2NC2=C1NC(=O)NC2=O
- O2 (MNXM735438; chebi:15379), O2, charge 0, SMILES O=O
- L-tyrosine (MNXM76; chebi:58315), C9H11NO3, charge 0, SMILES [NH3+][C@@H](CC1=CC=C(O)C=C1)C(=O)[O-]
EC numbers: 1.14.14.36 (tyrosine N-monooxygenase)

The same reaction in each source database:
- MetaCyc RXN-13187: L-tyrosine + 2 dioxygen + 2 a reduced [NADPH-hemoprotein reductase] => (E)-(4-hydroxyphenyl)acetaldehyde oxime + 2 an oxidized [NADPH-hemoprotein reductase] + CO2 + 3 H2O
